Organisms with evidence: Bacillus subtilis subsp. subtilis str. 168, Escherichia coli str. K-12 substr. MG1655, Croton stellatopilosus, Arabidopsis thaliana, Caulobacter vibrioides, Saccharomyces cerevisiae
Source: MetaCyc
The source copy stores no step order; order and directions below are inferred from shared metabolites.

Reactions in order:
1. a ThiS sulfur-carrier protein + ATP + H+ => a carboxy-adenylated-[ThiS sulfur-carrier protein] + diphosphate (EC 2.7.7.73)
   enzyme: [sulfur-carrier protein ThiS] adenylyltransferase [Bacillus subtilis], encoded by thiF (BSU11700)
   enzyme: ThiS adenylyltransferase [Escherichia coli], encoded by thiF (b3992); cofactors: Mg2+; located in cytosol
   follows step 6
2. L-cysteine + a [ThiI sulfur-carrier protein]-L-cysteine => L-alanine + a [ThiI sulfur-carrier protein]-S-sulfanyl-L-cysteine (EC 2.8.1.7)
   enzyme: cysteine:[ThiI sulfur-carrier protein]-L-cysteine sulfurtransferase desulfurase, gene not recorded
   follows step 3
3. a [ThiI sulfur-carrier protein]-S-sulfanyl-L-cysteine + a carboxy-adenylated-[ThiS sulfur-carrier protein] + 2 reduced ferredoxin [iron-sulfur] cluster => a thiocarboxylated-[ThiS sulfur-carrier protein] + a [ThiI sulfur-carrier protein]-L-cysteine + AMP + 2 oxidized ferredoxin [iron-sulfur] cluster (EC 2.8.1.-)
   enzyme: adenylate:persulfide transferase [Escherichia coli], encoded by thiF (b3992); located in cytosol
   enzyme: carboxy-adenylated-[ThiS sulfur-carrier-protein] sulfurtransferase [Escherichia coli], encoded by thiI (b0423); located in cytosol
   follows step 1
4. H+ + pyruvate + D-glyceraldehyde 3-phosphate => 1-deoxy-D-xylulose 5-phosphate + CO2 (EC 2.2.1.7)
   enzyme: 1-deoxy-D-xylulose-5-phosphate synthase [Croton stellatopilosus], encoded by dxs (A7BKB8)
   enzyme: 1-deoxyxylulose-5-phosphate synthase [Bacillus subtilis], encoded by dxs (BSU24270)
   enzyme: 1-deoxy-D-xylulose-5-phosphate synthase [Escherichia coli], encoded by dxs (b0420); cofactors: thiamine diphosphate; inhibited by fluoropyruvate (competitive), methyl-acetylphosphonate (competitive); located in cytosol
   enzyme: 1-deoxy-D-xylulose 5-phosphate synthase [Arabidopsis thaliana], encoded by CLA1 (At4g15560)
5. S-adenosyl-L-methionine + L-tyrosine + NADPH => 2-iminoacetate + 4-methylphenol + 5'-deoxyadenosine + L-methionine + NADP+ + H+ (EC 4.1.99.19)
   enzyme: 2-iminoacetate synthase [Escherichia coli], encoded by thiH (b3990); inhibited by glyoxylate; located in cytosol
6. 1-deoxy-D-xylulose 5-phosphate + 2-iminoacetate + a thiocarboxylated-[ThiS sulfur-carrier protein] => 2-[(2R,5Z)-2-carboxy-4-methylthiazol-5(2H)-ylidene]ethyl phosphate + 2 H2O + a ThiS sulfur-carrier protein (EC 2.8.1.10)
   enzyme: 1-deoxy-D-xylulose 5-phosphate:thiol sulfurtransferase [Escherichia coli], encoded by thiG (b3991); located in cytosol
   enzyme: thiazole synthase [Bacillus subtilis], encoded by thiG (BSU11690); located in cytosol
   follows step 4, 3
7. S-adenosyl-L-methionine + 5-amino-1-(5-phospho-β-D-ribosyl)imidazole => 4-amino-2-methyl-5-(phosphooxymethyl)pyrimidine + 5'-deoxyadenosine + L-methionine + formate + carbon monoxide + 3 H+ (EC 4.1.99.17)
   enzyme: phosphomethylpyrimidine synthase [Bacillus subtilis], encoded by thiC (BSU08790); inhibited by thiamine, 4-amino-2-methyl-5-(phosphooxymethyl)pyrimidine
   enzyme: phosphomethylpyrimidine synthase [Caulobacter vibrioides], encoded by thiC (CC_2029); cofactors: a [4Fe-4S] iron-sulfur cluster
   enzyme: phosphomethylpyrimidine synthase [Arabidopsis thaliana], encoded by THIC (At2g29630); located in chloroplast, chloroplast stroma
   enzyme: phosphomethylpyrimidine synthase [Escherichia coli], encoded by thiC (b3994); cofactors: S-adenosyl-L-methionine, NAD(P)H, NADPH, NADH; located in cytosol
8. 4-amino-2-methyl-5-(phosphooxymethyl)pyrimidine + ATP => 4-amino-2-methyl-5-(diphosphooxymethyl)pyrimidine + ADP (EC 2.7.4.7)
   enzyme: HMP-P kinase [Saccharomyces cerevisiae], encoded by THI20 (YOL055C)
   enzyme: phosphomethylpyrimidine kinase [Escherichia coli], encoded by thiD (b2103); located in cytosol
   enzyme: hydroxymethylpyrimidine phosphate (HMP-P) kinase [Saccharomyces cerevisiae], encoded by THI21 (YPL258C)
   enzyme: 4-amino-2-methyl-5-hydroxymethylpyrimidine phosphate kinase [Arabidopsis thaliana], encoded by TH1 (At1g22940)
   enzyme: 4-amino-2-methyl-5-phosphomethylpyrimidine kinase [Bacillus subtilis], encoded by thiD (BSU11710)
9. 2-[(2R,5Z)-2-carboxy-4-methylthiazol-5(2H)-ylidene]ethyl phosphate + 4-amino-2-methyl-5-(diphosphooxymethyl)pyrimidine + 2 H+ => thiamine phosphate + CO2 + diphosphate (EC 2.5.1.3)
   enzyme: thiamine phosphate synthase [Escherichia coli], encoded by thiE (b3993); located in cytosol
   follows step 6
10. thiamine phosphate + ATP => thiamine diphosphate + ADP (EC 2.7.4.16)
   enzyme: thiamine-monophosphate kinase [Bacillus subtilis], encoded by thiL (BSU05900)
   enzyme: thiamine monophosphate kinase [Escherichia coli], encoded by thiL (b0417); cofactors: Mg2+; activated by Rb+ (allosteric), ammonium, K+; inhibited by ADP, AMP (noncompetitive), pyrithiamine phosphate (competitive), diphosphate, EDTA, N-ethylmaleimide, p-chloromercuribenzoate; located in cytosol

Genes (14): thiF, thiI, dxs, CLA1, thiH, thiG, thiC, THIC, THI20, thiD, THI21, TH1, thiE, thiL

Pathway name: superpathway of thiamine diphosphate biosynthesis I

Identifier: THISYN-PWY
Synonyms: superpathway of thiamine diphosphate biosynthesis (E .coli); superpathway of vitamin B1 biosynthesis (E .coli)
Pathway class: Thiamine Biosynthesis
Sub-pathways: 4-amino-2-methyl-5-diphosphomethylpyrimidine biosynthesis I; thiamine diphosphate biosynthesis I (E. coli); thiazole component of thiamine diphosphate biosynthesis I
Linked pathways: 5-amino-1-(5-phospho-β-D-ribosyl)imidazole -> 5-aminoimidazole ribonucleotide biosynthesis II; thiamine -> ABC-32-ENZRXN
Expected taxonomic range: Bacteria
